# Mitoviridae RNA-directed RNA polymerase
KEGG ortholog K26670
Symbol: RdRp
